# Interleukin-3 receptor-ligand complex
Organism: Homo sapiens
Complex Portal accession: CPX-9224
Also called: IL3-IL3RA-IL5RB complex; IL3-IL3RA-IL3RB complex
Assembly: Heterohexamer

Transmembrane complex formed on the binding of a monomeric extracellular interleukin-3 (IL3) to its receptor composed of IL3A and CSF2RB. Ligand binding results in the assembly of the complete complex, inducing the transphosphorylation of JAK2 molecules as well as phosphorylation of the cytoplasmic tails of the receptors. STAT5 monomers bind to the phosphorylated site of the receptor and are phosphorylated by JAK2. Phosphorylated STAT5 dissociates from the receptors, dimerizes, and the dimer translocates into the nucleus where it induces the transcription of target genes. IL3 can also mediate its signal through the c-myc and Ras pathways. The pleiotropic cytokine-receptor complex is implicated in the physiological inflammation for pathogen clearance but also the pathophysiology of inflammatory and autoimmune diseases. Produced mainly by activated T cells to stimulate the growth and differentiation of several multi-potential haematopoietic cells. IL3 is thought to fuel acute inflammation to create a cytokine storm. IL3 has been implicated in immune disorders including, sepsis, colitis and acts as a predictive marker for SARS-CoV-2.

Properties: IL3 binds to a single heterodimeric IL3RA-CSF2RB receptor. CSF2RB then dimerizes to activate downstream signalling. The complex may then further oligomerize, forming a dodecamer composed of two hexamer complexes in a head-to-head arrangement. The minimal hexameric stoichiometry of the complex is signal-competent, where CSF2RB associates most strongly with JAK1 but also binds to JAK2 and TYK2, whilst IL3RA preferentially associates with JAK2 but with some promiscuity for TYK2.

Gene Ontology: protein tyrosine kinase activity (GO:0004713); interleukin-3 receptor complex (GO:0005894); interleukin-3-mediated signaling pathway (GO:0038156); interleukin-3 receptor activity (GO:0004912); positive regulation of cell population proliferation (GO:0008284)

Components:
1. IL3 (Interleukin-3, UniProt P08700), 2 copies
2. IL3RA (Interleukin-3 receptor subunit alpha, UniProt P26951), 2 copies
3. CSF2RB (Cytokine receptor common subunit beta, UniProt P32927), 2 copies

PDB structures: 6NMY, 5UV8, 5UWC
Evidence: biological system reconstruction evidence based on inference from background scientific knowledge used in manual assertion (ECO:0005547)
References: PMID 38614096, PMID 38702781, PMID 29374162